microRNA: hsa-miR-4767
Species: Homo sapiens
Database: DIANA-TarBase

Experimentally supported targets (3):
- CNPPD1 (cyclin Pas1/PHO80 domain containing 1)
- FOXK1 (forkhead box K1)
- VGLL4 (vestigial like family member 4)
